Mir467a-1 (MGI:MGI:3629612)
GO-CAM causal activity model. Organism: Mus musculus.

Annotated activities:
- Mir467a-1 acts causally upstream of or within sensory perception of sound [expression pattern: PMID 23646144]
- Mir467a-1 acts causally upstream of or within long-term synaptic potentiation [expression pattern: PMID 25858512]
- Mir467a-1 acts causally upstream of or within cellular response to leukemia inhibitory factor [expression pattern: PMID 20439489]
- Mir467a-1 acts causally upstream of or within positive regulation of cell growth [genetic interaction: PMID 21911408]
Other statements:
- Mir467a-1 (part of RISC complex) [direct assay: PMID 23185045]